Curated chemical-gene interactions, Comparative Toxicogenomics Database
Organism: Cavia porcellus

Interactions in context:
- the compound inhibits the reaction [Zymosan results in increased secretion of GUSB protein] (PMID 712644)

Compound: Suprofen (MeSH D013496)
